Gsta4 (MGI:MGI:1309515)
Organism: Mus musculus
Type: Gene Ontology causal activity model

Annotated activities:
- Gsta4 has glutathione transferase activity [sequence orthology: PMID 11851347]